Analysis of the Underlying Mechanism of the Jiu Wei Zhen Xin Formula for Treating Generalized Anxiety Disorder Based on Network Pharmacology of Traditional Chinese Medicine
Analysis of the Underlying Mechanism of the Jiu Wei Zhen Xin Formula for Treating Generalized Anxiety Disorder Based on Network Pharmacology of Traditional Chinese Medicine. Heng Shao, et al. Evid Based Complement Alternat Med. 2022;2022:7761852. PMC9168090, F9

Calcium signaling pathway. The red rectangle represents the targets related to the component-target-pathway network, by Kanehisa Laboratories (https://www.kegg.jp/entry/map04020).

Automatic matches of the figure's words to Homo sapiens gene names (unchecked): CAV2, CAV3, PI3, HRC, MCU
